# The Transmembrane Protein 79 (TMEM79) Family (TC 8.A.227)

Transporter Classification Database family. Class 8: Accessory Factors Involved in Transport; subclass 8.A: Auxiliary transport proteins. 8 transport systems.

8.A.227.1.1  The TMEM79 protein in humans, Matt, is of 394 aas with a 200 aa long N-terminal domain followed by a C-terminal integral membrane domain with 5 putative TMSs. It regulates TRPV3 (TC# 1.A.4.2.9) (Lei et al. 2023) and contributes to epidermal integrity and the skin barrier function. It also plays roles in the lamellar granule (LG) secretory system and in stratum corneum (SC) epithelial cell formation. It is involvement of skin TRPV3 temperature detection regulation in mice (Lei et al. 2023).
Example: TMEM79 of Homo sapiens
Protein: TMEM79 (Q9BSE2) - Transmembrane protein 79 - Homo sapiens (Human) - 5 TMS - Lysosome

8.A.227.1.2  Uncharacterized protein of 536 aas and 7 C-terminal TMSs. The N-terminal 290 aas and hydrophilic while the remainder of the protein is hydrophobic with 7 putative TMSs.
Example: UP of Naegleria gruberi
Protein: XP_002671474.1 - uncharacterized protein NAEGRDRAFT_73452 - Naegleria gruberi - 7 TMS

8.A.227.1.3  MAPEG family protein of 171 aas and 5 TMSs in a 2 + 3 TMS arrangement.
Example: MAPEG protein of Bradyrhizobium sp.
Protein: MBR1155606.1 - MAPEG family protein - Bradyrhizobium sp. JYMT SZCCT0428 - 5 TMS

8.A.227.1.4  Uncharacterized protein of 385 aas and 7 - 9 TMSs in a 2 + 2 + 3 TMS arrangement with possibly 2 more TMSs in a 3 + 2 + 4 TMS arrangement.
Example: UP of Mytilus edulis
Protein: CAG2192679.1 - unnamed protein product - Mytilus edulis - 7 TMS

8.A.227.1.5  TMEM79 of 187 aas and 5 TMSs in a 2 + 3 TMS arrangement.
Example: TMEM79 of Holothuria leucospilota
Protein: KAJ8030504.1 - Transmembrane protein 79 - Holothuria leucospilota - 5 TMS

8.A.227.1.6  Epithelial cell maturation (EMC) protein of 448 aas and 5 (or 7) TMSs in a 3 + 2 (+- 2) TMS arrangement.
Example: EMC protein of Tyrophagus putrescentiae
Protein: KAH9401620.1 - epithelial cell maturation - Tyrophagus putrescentiae - 5 TMS

8.A.227.1.7  C-myc promoter-binding protein of 206 aas and 5 TMSs in a 2 + 3 TMS arrangement.
Example: C-myc BP of Plakobranchus ocellatus
Protein: GFO46191.1 - C-myc promoter-binding protein - Plakobranchus ocellatus - 5 TMS

8.A.227.1.8  Eomesodermin-like protein of 932 aas with 5 C-terminal TMSs in a 2 + 3 TMS arrangement.
Example: ELP of Biomphalaria glabrata
Protein: KAI8730524.1 - eomesodermin-like - Biomphalaria glabrata - 2 TMS